4-aminophenylarsonous acid + AH2 + O2 = 4-aminocyclohexa-2,5-dien-1-one + arsenite + A
Rhea reaction RHEA:82443

Participants:
- 4-aminophenylarsonous acid [p-aminophenylarsonous acid]: CHEBI:50022; formula C6H8AsNO2, charge 0; SMILES Nc1ccc([As](O)O)cc1
- AH2 [hydrogen donor]: CHEBI:17499; formula H2R, charge 0; SMILES [H]*[H]
- O2 [dioxygen]: CHEBI:15379; formula O2, charge 0; SMILES O=O
- 4-aminocyclohexa-2,5-dien-1-one [4-ammoniocyclohexa-2,5-dien-1-one]: CHEBI:232331; formula C6H8NO, charge 1; SMILES [NH3+]C1C=CC(=O)C=C1
- arsenite [arsenite(1−)]: CHEBI:29242; formula AsH2O3, charge -1; SMILES [O-][As](O)O
- A [hydrogen acceptor]: CHEBI:13193; formula R, charge 0; SMILES *
Reaction SMILES (left to right): NC1=CC=C([As](O)O)C=C1.[H]*[H].O=O>>[NH3+]C1C=CC(=O)C=C1.[O-][As](O)O.*
Status: approved, chemically balanced.

Enzymes curated in Swiss-Prot (3 proteins, 3 organisms):
- Bacillus sp. (strain MD1): arsI, Trivalent organoarsenical cleaving enzyme (A0A059WI14; physiological direction left-to-right; experimental; PMID:24821808)
- Bacillus subtilis (strain 168): yqcK, Probable trivalent organoarsenical cleaving enzyme (P45945; physiological direction left-to-right; by similarity)
- Thermomonospora curvata (strain ATCC 19995 / DSM 43183 / JCM 3096 / KCTC 9072 / NBRC 15933 / NCIMB 10081 / Henssen B9): arsI, Trivalent organoarsenical cleaving enzyme (D1A230; physiological direction left-to-right; by similarity)

Literature: PMID:24821808
